temsirolimus
organism not stated, Comparative Toxicogenomics Database, MeSH C401859

Temsirolimus results in decreased activity of:
- MTOR (PMID 16012795)

Temsirolimus results in decreased activity of protein:
- MTOR (PMID 16954435)
